MNXR150557: (+)-germacrene-A,[reduced NADPH---hemoprotein reductase]:oxygen oxidoreductase (12-hydroxylating)

Reaction: (+)-(R)-germacrene A + [Reduced NADPH---hemoprotein reductase] + O2 = germacra-1(10),4,11(13)-trien-12-ol + [Oxidized NADPH---hemoprotein reductase] + H2O
Not balanced or not checked.
EC numbers: 1.14.14.95 (germacrene A hydroxylase)

The same reaction in each source database:
- KEGG R09549 ((+)-germacrene-A,[reduced NADPH---hemoprotein reductase]:oxygen oxidoreductase (12-hydroxylating)): (+)-Germacrene A + [Reduced NADPH---hemoprotein reductase] + Oxygen <=> Germacra-1(10),4,11(13)-trien-12-ol + [Oxidized NADPH---hemoprotein reductase] + H2O
